LPS lipid A biosynthesis in Porphyromonas gingivalis (strain ATCC 33277 / DSM 20709 / CIP 103683 / JCM 12257 / NCTC 11834 / 2561)

Class: Bacterial outer membrane biogenesis

Member: UDP-3-O-acylglucosamine N-acyltransferase, gene lpxD (PGN_2020), UniProt B2RME3, EC 2.3.1.191
  a UDP-3-O-[(3R)-3-hydroxyacyl]-alpha-D-glucosamine + a (3R)-hydroxyacyl-[ACP] = a UDP-2-N,3-O-bis[(3R)-3-hydroxyacyl]-alpha-D-glucosamine + holo-[ACP] + H(+) [RHEA:53836]
  Function: Catalyzes the N-acylation of UDP-3-O-acylglucosamine using 3-hydroxyacyl-ACP as the acyl donor. Is involved in the biosynthesis of lipid A, a phosphorylated glycolipid that anchors the lipopolysaccharide to the outer membrane of the cell.
  Evidence for the pathway: by sequence model
Member: Lipid A 1-phosphatase, gene lpxE (PGN_1713), UniProt B2RLI7, EC 3.1.-.-
  Location: Periplasm
  Function: Removes the 1-phosphate group from lipid A species. Absence of phosphate groups in lipid A renders the bacteria resistant to host-derived cationic antimicrobial peptides (CAMP) and allowing it to camouflage itself from the host innate immune response.
  Evidence for the pathway: curator inference
Member: Lipid A 4'-phosphatase, gene lpxF (PGN_0524), UniProt B2RI48, EC 3.1.-.-
  Location: Cell inner membrane; Multi-pass membrane protein
  Function: Removes the 4'-phosphate group from lipid A species. Absence of phosphate groups in lipid A renders the bacteria resistant to host-derived cationic antimicrobial peptides (CAMP) and allows it to camouflage itself from the host innate immune response (PubMed:19552698, PubMed:20657724). Removal of the 4'-phosphate may be required to generate the substrate for deacylation of the pentaacyl lipid A to the tetraccylated lipid A species (PubMed:19552698).
  Evidence for the pathway: curator inference
